Reaction: H2O + L-Djenkolic acid <-> Pyruvate + NH3 + 2-Amino-3-(sulfanylmethylsulfanyl)propanoic acid (SABIO-RK)

Arabidopsis thaliana: dimethylpropiothetin dethiomethylase (EC 4.4.1.3), At3g57050 (P53780). Source: Purification and properties of cystathionine beta-lyase from Arabidopsis thaliana overexpressed in Escherichia coli (PMID 8973544).
  L-Djenkolic acid + H2O => 2-Amino-3-(sulfanylmethylsulfanyl)propanoic acid + NH3 + Pyruvate; tissue leaf; cofactor Pyridoxal phosphate; rate law Michaelis-Menten; recombinant; pH 8.5, 30 °C; concentration(L-Djenkolic acid) 0 to 0.03 M, Km(L-Djenkolic acid) 0.00022 M, Vmax 0.0007067 katal g^-1
Bacillus sp.: dimethylpropiothetin dethiomethylase (EC 4.4.1.3). Source: Thermostable S-alkylcysteine alpha, beta-lyase from a thermophile: purification and properties (PMID 1368609).
  L-Djenkolic acid + H2O => NH3 + Pyruvate + 2-Amino-3-(sulfanylmethylsulfanyl)propanoic acid; cofactor Pyridoxal phosphate; pH 9.5, 50 °C; Vmax 0.04167 mol s^-1 g^-1, concentration(L-Djenkolic acid) 0 to 0.04 M, Km(L-Djenkolic acid) 0.0036 M, Vmax/Km(L-Djenkolic acid) 11.5 l g^-1 s^-1, concentration(Pyridoxal phosphate) 1e-05 M
Synechocystis sp.: dimethylpropiothetin dethiomethylase (EC 4.4.1.3), Q9ZHG9. Source: Evidence for cysteine persulfide as reaction product of L-Cyst(e)ine C-S-lyase (C-DES) from Synechocystis. Analyses using cystine analogues and recombinant C-DES (PMID 9867829).
  L-Djenkolic acid + H2O => Pyruvate + 2-Amino-3-(sulfanylmethylsulfanyl)propanoic acid + NH3; rate law Michaelis-Menten; recombinant; pH 7.3, 30 °C; concentration(unknown compound) 0.003 to 0.02 mg/ml, Km(L-Djenkolic acid) 0.0007 M, kcat 50 s^-1, kcat/Km(L-Djenkolic acid) 7.1e+04 M^-1 s^-1